Serpina1 (MGI:MGI:98376)
GO-CAM causal activity model. Organism: Mus musculus.

Annotated activities:
- MGI:98376 acts causally upstream of or within response to cytokine (occurs in bone marrow) [PMID 15795238]
- MGI:98376 acts causally upstream of or within response to peptide hormone [PMID 15795238]
- MGI:98376 has serine-type endopeptidase inhibitor activity [PMID 15795238]
Other statements:
- MGI:98376 (located in extracellular region (part of bone marrow)) [PMID 15795238]